RPS2P18 (Homo sapiens): relations recorded in Comparative Toxicogenomics Database
Pathway Commons computed the links between genes from records about chemicals. Many just mean that two genes share a chemical or a treatment in the cited papers.

RPS2P18 has its expression controlled by INS [PMID 28628672].
RPS2P18 is affected by 3-isobutyl-1-methyl-7H-xanthine [PMID 28628672]; bisphenol A [PMID 28628672]; bisphenol F [PMID 28628672]; dexamethasone [PMID 28628672]; indometacin [PMID 28628672].